Schip1 (MGI:MGI:1353557)
Organism: Mus musculus
Type: Gene Ontology causal activity model

Annotated activities:
- Schip1 acts causally upstream of or within estrogen metabolic process [genetic interaction: PMID 19056881]
- Schip1 acts causally upstream of or within face morphogenesis [mutant phenotype: PMID 17143286]
- Schip1 acts causally upstream of or within luteinization [genetic interaction: PMID 19056881]
- Schip1 acts causally upstream of or within excretion [mutant phenotype: PMID 17143286]
- Schip1 acts causally upstream of or within post-embryonic development [mutant phenotype: PMID 17143286]
- Schip1 acts causally upstream of or within kidney development (results in development of metanephros) [mutant phenotype: PMID 17143286]
- Schip1 acts causally upstream of or within female gonad development [genetic interaction: PMID 19056881]
- Schip1 acts causally upstream of or within roof of mouth development (results in development of secondary palate) [mutant phenotype: PMID 17143286]
- Schip1 acts causally upstream of or within fibroblast migration [mutant phenotype: PMID 17143286]
- Schip1 acts causally upstream of or within skeletal system morphogenesis [mutant phenotype: PMID 17143286]
- Schip1 acts causally upstream of or within smooth muscle tissue development (results in development of smooth muscle tissue) [mutant phenotype: PMID 17143286]
- Schip1 acts causally upstream of or within platelet-derived growth factor receptor signaling pathway [mutant phenotype: PMID 17143286]
- Schip1 has protein binding [physical interaction: PMID 10669747]
- Schip1 has protein homodimerization activity [sequence orthology: PMID 10669747]
Other statements:
- Schip1 (located in cytoplasm) [sequence orthology: PMID 10669747]